3beta-hydroxy-5alpha-steroid dehydrogenase
EC 1.1.1.278
Class: Oxidoreductases > Acting on the CH-OH group of donors > With NAD+ or NADP+ as acceptor
Systematic name: 3beta-hydroxy-5alpha-steroid:NADP+ 3-oxidoreductase

Reaction:
3beta-hydroxy-5alpha-pregnane-20-one + NADP+ = 5alpha-pregnan-3,20-dione + NADPH + H+

Reactions in KEGG:
Isopregnanolone + NADP+ <=> 5alpha-Pregnane-3,20-dione + NADPH + H+ (R07138)

Substrates:
3beta-hydroxy-5alpha-pregnane-20-one; NADP+

Products:
5alpha-pregnan-3,20-dione; NADPH; H+

History:
EC 1.1.1.278 created 2003

References:
Lindemann et al. Biosynthesis of pregnane derivatives in somatic embryos of Digitalis lanata. Phytochemistry 46:507-513 (1997)
Warneck HM and Seitz HU. 3 beta-hydroxysteroid oxidoreductase in suspension cultures of Digitalis lanata EHRH. Z Naturforsch [C] 45:963-72 (1990) PMID:2291772
